Thyroid hormone synthesis, Decreased leads to Reduced levels of BDNF
Key event relationship 1504, AOP-Wiki
Upstream event: Thyroid hormone synthesis, Decreased
Downstream event: Reduced levels of BDNF

Taxa (evidence): rat (moderate), mouse (moderate)
Life stages: During brain development (moderate)
Sex: Unspecific (moderate)

Part of:
- Inhibition of Na+/I- symporter (NIS) leads to learning and memory impairment (AOP 54)

Description:
Several studies have shown that THs regulate BDNF expression in the brain (Koibuchi et al., 1999; Koibuchi and Chin, 2000; Sui and Li, 2010), with the subsequent neurodevelopmental consequences, as described in the direct KER. For example, during the early cortical network development TH has been shown to regulate the morphology and function of the GABAergic neurons (Westerholz et al., 2010) and BDNF is one of the mediators of this regulation (Binder and Scharfman, 2004; Gilbert and Lasley, 2013).
In view of the above evidence, it has been suggested that the thyroid insufficiency triggered by inhibition of TPO or NIS functions, resulting in decreased TH synthesis and subsequent lowered TH levels in serum and brain, may lead to reduction of the levels of BDNF mRNA or protein in the developmental brain.

Biological plausibility:
The importance of TH in brain development has been recognised and investigated for many decades (Bernal, 2011; Williams 2008). Several human studies have shown that low levels of circulating maternal TH, even in the modest degree, can lead to neurophysiological deficits in the offspring, including learning and memory deficits, or even cretinism in most severe cases (Zoeller and Rovet, 2004; Henrichs et al., 2010). The levels of serum TH at birth are not always informative, as most of the neurological deficits are present despite the normal thyroid status of the newborn. That means that the cause of these impairments is rooted in the early stages of the neuronal development during the gestational period. The nature and the temporal occurrence of these defects suggest that TH may exert their effects through the neurotrophins, as they are the main regulators of neuronal system development (Lu and Figurov, 1997). Among them, BDNF represents the prime candidate because of its critical role in CNS development and its ability to regulate synaptic transmission, dendritic structure and synaptic plasticity in adulthood (Binder and Scharfman, 2004). Additionally, hippocampus and neocortex are two of the regions characterized by the highest BDNF expression (Kawamoto et al., 1996), and are also key brain areas for learning and memory functions.

Empirical evidence:
Many in vivo studies have focused on the determination of the relationship between TH-mediated effects and BDNF expression in the brain. The majority of the work has been performed by evaluating the effects of TH insufficiency on BDNF developmental expression profile. The results, despite some differences, are showing a trend toward BDNF down-regulation triggered by decrease of TH synthesis.
Reductions in BDNF mRNA and protein were observed in hypothyroid rat models exposed to the TPO inhibitors methimazole (MMI) or propylthiouracil (PTU), and perchlorate (NIS inhibitor) (Koibuchi et al., 1999; 2001; Sinha et al., 2009; Neveu and Arenas, 1996; Lasley and Gilbert, 2011). These studies supported direct associations between decreased levels of TH and reduced BDNF expression in the developmental cerebellum, hippocampus and cortex. The dose-response relationship could not be evaluated in these studies, as they were conducted in conditions of severe maternal hypothyroidism, namely after exposure to very high doses of the chemicals.
- Koibuchi et al., 2001: In this in vivo study, newborn mice were rendered hypothyroid by administering MMI (TPO inhibitor) and perchlorate (NIS inhibitor) in drinking water to their mothers. Neurotrophin-3 (NT-3) and BDNF gene expression was depressed in the perinatal hypothyroid cerebellum. Furthermore, the expression of retinoid-receptor-related orphan nuclear hormone receptor-alpha (ROR-alpha), an orphan nuclear receptor that plays critical roles in Purkinje cell development, was also decreased. Morphologically, disappearance of the external granule cell layer was retarded and arborization of Purkinje cell dendrite was decreased, events that were also observed in hypothyroid rats, suggesting impairment in neuronal differentiation.
- Chakraborty et al., 2012: In this in vivo study, PTU (TPO inhibitor) exposure in rat dams (4 ppm in drinking water) significantly decreased the levels of free T4 (~ 33% decrease vs control, at PND 7) and total T4 (~ 38% decrease vs control, at PND 7) in the offspring, and hippocampal BDNF protein levels in the offspring at 3 and 7 PNDs (~ 25% decrease of hippocampal BDNF, at PND 7, in female pups vs untreated female control). No significant BDNF reductions were observed in either the cerebellum or brain stem.
- Blanco et al., 2013: In this in vivo study, a significant dose-dependent down-regulation of hippocampal BDNF mRNA (~ 32% decrease vs control) in combination with the dose-dependent reduction of plasma TH (T4: ~ 25% decrease vs control; T3: ~ 14% decrease vs control), was also shown in Sprague Dawley rats after exposure to BDE-99 (2 mg/kg/day, through gavage, from gestation day 6 to PND 21).
- Shafiee et al., 2016: This in vivo study investigated the effects of PTU (TPO inhibitor, 100 mg/L) in pregnant rats to evaluate the effects elicited by maternal hypothyroidism in the offspring. PTU was added to the drinking water from gestation day 6 to PND 21. Analysis of hippocampal BDNF levels, and learning and memory tests were performed on PNDs 45-52 on pups. These results indicated that hypothyroidism during the fetal period and the early postnatal period was associated with: (i) ~ 70% reduction of total serum T4, (ii) ~ 5-fold increase of total serum TSH levels (on PND 21; no significant differences could be found at the end of the behavioral testing, on PND 52), (iii) reduction of hippocampal BDNF protein levels (~ 8% decrease vs control), (iv) impairment of spatial learning and memory, in both male and female rat offspring.
- Gilbert et al., 2016: In this in vivo study, developmental PTU treatment dramatically reduced the activity-dependent expression of neurotrophins and related genes in neonate hippocampus (e.g., at PND14, rats treated with 3 ppm PTU, underwent reduction of Bdnft by ~25%, Bdnfiv by ~10%, Ngf by ~25%, and Pval by ~50%) and was accompanied by deficits in hippocampal-based learning (e.g., mean latency to find a hidden platform, at 2nd trial resulted ~60% higher in rats treated with 10 ppm PTU).
- Abedelhaffez and Hassan, 2013: This in vivo study in rats reported that methimazole (MMI, a TPO inhibitor)-induced hypothyroidism reduced plasma free T3, free T4 and significantly increased TSH in the pups, showing also reduced hippocampal and cerebellar BDNF levels.
- da Conceição et al., 2016: In this in vivo study, thyroidectomized (i.e,. hypothyroid) adult Wistar rats showed significant increase of serum TSH (~ 750% increase vs control rats), decrease of T4 (~ 80% decrease vs control) and T3 serum levels (~ 45% decrease vs control), together with a reduced hippocampal expression of MCT8 (~ 83% decrease vs control rats), TH receptor alfa (TRα1) (~ 77 % decrease vs control), deiodinase type 2 (DIO2) (~ 90% decrease vs control), and BDNF mRNA expression in hippocampus (~ 75% decrease vs control).
- Cortés et al., 2012: In this in vivo study, adult male Sprague-Dawley rats were treated with 6-propyl-2-thiouracil (PTU, a TPO inhibitor) (0.05% in drinking water) for 20 days to induce hypothyroidism. PTU-treated rats showed decrease serum fT4 (~ 70% decrease vs control) and tT3 (~ 45% decrease vs control) levels, and increased TSH levels (~ 9.5-fold increase over control). The hippocampus of hypothyroid adult rats displayed increased apoptosis levels in neurons and astrocyte and reactive gliosis compared with controls. The glutamatergic synapses from the stratum radiatum of CA3 from hypothyroid rats, contained lower postsynaptic density (PSD) than control rats (~ 25% lower PSD than control). This observation was in agreement with a reduced content of NMDAR subunits (NR1 and NR2A/B subunits, both subunits: ~ 25% decrease vs control) at the PSD in hypothyroid animals. Additionally, the hippocampal amount of BDNF mRNA (assessed by in situ hybridization) was higher (~ 4.8-fold increase over control) of hypothyroid rats, while the content of TrkB protein (BDNF receptor) was reduced (~ 30% decrease vs control) at the PSD of the CA3 region of hypothyroid rats, compared with controls. Even though BDNF levels were increased, the decrease of BDNF receptor (TrkB) compromises the signalling pathway under BDNF control.
- Jang et al., 2012: In this in vivo study, pregnant female C57BL/6 mice (F0) were exposed to BPA (0.1-10 mg/kg) from gestation day 6 to 17, and female offspring (F2) from F1 generation mice were analysed. High-dose BPA (10 mg/kg) caused neurocognitive deficit (i.e., reduced memory retention) as shown by passive avoidance testing (~ 33% decrease vs control) in F2 mice. Furthermore, 10 mg/kg BPA decreased the hippocampal levels of BDNF (~ 35% lower vs control) in F2 mice. These results suggest that BPA exposure (NIS inhibitor) in pregnant mothers could decrease hippocampal neurogenesis and cognitive function in future generations.
- Pathak et al, 2011: In this in vivo study, the effect of maternal TH deficiency on neocortical development was investigated. Rat dams were maintained on MMI (TPO inhibitor) from GD6 until sacrifice. Decreased number and length of radial glia, loss of neuronal bipolarity, and impaired neuronal migration were recovered with early TH replacement (at E13-15). BDNF mRNA resulted downregulated (80% decrease at E14) while trkB expression was increased (2-fold) in hypothyroid fetuses at E14 stage. TH levels in the brain were not measured in this study.
- Neveu and Arenas, 1996: This in vivo study found that early hypothyroidism (by PTU administration to rat dams) decreased the expression of neurotrophin 3 (NT-3) and BDNF mRNA (70% reduction in BDNF level at PND30). Grafting of PND3 hypothyroid rats with cell lines expressing high levels of NT-3 or BDNF prevented hypothyroidism-induced cell death in neurons of the internal granule cell layer at PND15.

Uncertainties and inconsistencies:
Despite the fact that many in vivo studies have shown a correlation between hypothyroidism and decreased BDNF expression in the brain, no clear consensus can be reached by the overall evaluation of the existing data. There are numerous conflicting studies showing no significant alterations in BDNF mRNA or protein levels (Alvarez-Dolado et al., 1994; Bastian et al., 2010; 2012; Royland et al., 2008; Lasley and Gilbert, 2011). However, the results of these studies cannot exclude the possibility of temporal- or region-specific BDNF effects as a consequence of foetal hypothyroidism. A transient TH-dependent BDNF reduction in early postnatal life can be followed by a period of normal BDNF levels or, on the contrary, normal BDNF expression in the early developmental stages is not predictive of equally normal BDNF expression throughout development. Moreover, significant differences in study design, the assessed brain regions, the age and the method of assessment in the existing studies, further complicate result interpretation.
While PTU (TPO inhibitor) has been shown to decrease brain BDNF levels and expression in offspring born from PTU-treated rat dams (Shafiee et al. 2016; Chakraborty et al., 2012; Gilbert et al. 2016), in Cortés et al., 2012 study (in vivo), treatment of adult male Sprague-Dawley rats with PTU induced an increase in the amount of BDNF mRNA in the hippocampus, while the content of TrkB, the receptor for BDNF, resulted reduced at the postsynaptic density (PSD) of the CA3 region compared with controls. Treated rats presented also thinner PSD than control rats, and a reduced content of NMDAr subunits (NR1 and NR2A/B subunits) at the PSD in hypothyroid animals. These indicate differential effects elicited by PTU (i.e., TPO inhibition) on BDNF expression/regulation comparing the adult vs foetal brain. However, even though BDNF levels were increased, the decrease of BDNF receptor (TrkB) compromises the signalling pathway under BDNF control.

Quantitative understanding:
As discussed in the Empirical support section, there are some quantitative data in support of this indirect KER (Decreased of TH synthesis leads to Reduced BDNF release).

Taxonomic applicability:
The connection between synthesis of TH and BDNF expression has been studied only in rodent models up to date.

References:
Abedelhaffez AS, Hassan A. (2013). Brain derived neurotrophic factor and oxidative stress index in pups with developmental hypothyroidism: neuroprotective effects of selenium. Acta Physiol Hung. Jun;100(2):197-210.
Alvarez-Dolado M, Iglesias T, Rodrıguez-Pena A, Bernal J, Munoz A. (1994). Expression of neurotrophins and the trk family of neurotrophin receptors in normal and hypothyroid rat brain. Brain Res Mol Brain Res. 27:249–257.
Bastian TW, Prohaska JR, Georgieff MK, Anderson GW. (2010). Perinatal iron and copper deficiencies alter neonatal rat circulating and brain thyroid hormone concentrations. Endocrinology 151:4055–4065.
Bernal J. (2011). Thyroid hormone transport in developing brain. Curr Opin Endocrinol Diab Obes 18:295–299.
Binder DK, Scharfman HE. (2004). Brain-derived neurotrophic factor. Growth Factors. 22(3):123–131
Blanco J, Mulero M, Heredia L, Pujol A, Domingo JL, Sanchez Dc. (2013). Perinatal exposure to BDE-99 causes learning disorders and decreases serum thyroid hormone levels and BDNF gene expression in hippocampus in rat offspring. Toxicol 308:122-128.
Chakraborty G, Magagna-Poveda A, Parratt C, Umans JG, MacLusky NJ, Scharfman HE. (2012). Reduced hippocampal brain-derived neurotrophic factor (BDNF) in neonatal rats after prenatal exposure to propylthiouracil (PTU). Endocrinology 153:1311–1316.
Cortés C, Eugenin E, Aliaga E, Carreño LJ, Bueno SM, Gonzalez PA, Gayol S, Naranjo D, Noches V, Marassi MP, Rosenthal D, Jadue C, Ibarra P, Keitel C, Wohllk N, Court F, Kalergis AM, Riedel CA. (2012). Hypothyroidism in the adult rat causes incremental changes in brain-derived neurotrophic factor, neuronal and astrocyte apoptosis, gliosis, and deterioration of postsynaptic density. Thyroid. Sep;22(9):951-63.
da Conceição RR, Laureano-Melo R, Oliveira KC, de Carvalho Melo MC, Kasamatsu TS, de Barros Maciel RM, de Souza JS, Giannocco G. (2016). Antidepressant behavior in thyroidectomized Wistar rats is induced by hippocampal hypothyroidism. Physiol Behav. Apr 1;157:158-64.
Gilbert ME, Lasley SM. (2013). Developmental thyroid hormone insufficiency and brain development: a role for brain-derived neurotrophic factor (BDNF)? Neurosci 239: 253-270.
Gilbert ME, Sanchez-Huerta K, Wood C. (2016). Mild Thyroid Hormone Insufficiency During Development Compromises Activity-Dependent Neuroplasticity in the Hippocampus of Adult Male Rats. Endocrinology, Feb;157(2):774-87
Henrichs J, Bongers-Schokking JJ, Schenk JJ, Ghassabian A, Schmidt HG, Visser TJ, Hooijkaas H, de Muinck Keizer-Schrama SM, Hofman A, Jaddoe VV, Visser W, Steegers EA, Verhulst FC, de Rijke YB, Tiemeier H. (2010). Maternal thyroid function during early pregnancy and cognitive functioning in early childhood: the generation R study. J Clin Endocrinol Metab 95:4227–4234.
Jang YJ, Park HR, Kim TH, Yang WJ, Lee JJ, Choi SY, Oh SB, Lee E, Park JH, Kim HP, Kim HS, Lee J. (2012). High dose bisphenol A impairs hippocampal neurogenesis in female mice across generations. Toxicology. Jun 14;296(1-3):73-82.
Kawamoto Y, Nakamura S, Nakano S, Oka N, Akiguchi I, Kimura J. (1996). Immunohistochemical localization of brain-derived neurotrophic factor in adult rat brain. Neurosci 74(4):1209-1226.
Koibuchi N, Chin WW. (2000). Thyroid hormone action and brain development. Trends Endocrinol Metab. 11(4):123-128.
Koibuchi N, Yamaoka S, Chin WW. (2001). Effect of altered thyroid status on neurotrophin gene expression during postnatal development of the mouse cerebellum. Thyroid 11:205–210.
Koibuchi N, Fukuda H, Chin WW. (1999). Promoter-specific regulation of the brain-derived neurotrophic factor gene by thyroid hormone in the developing rat cerebellum. Endocrinol 140: 3955–3961.
Lasley SM, Gilbert ME. (2011). Developmental thyroid hormone insufficiency reduces expression of brain-derived neurotrophic factor (BDNF) in adults but not in neonates. Neurotoxicol Teratol 33:464–472.
Lu B, Figurov A. (1997). Role of neurotrophins in synapse development and plasticity. Rev Neurosci 8:1–12.
Neveu I, Arenas E. (1996.) Neurotrophins promote the survival and development of neurons in the cerebellum of hypothyroid rats in vivo. J Cell Biol 133:631–646.
Pathak A, Sinha RA, Mohan V, Mitra K, Godbole MM. 2011. Maternal thyroid hormone before the onset of fetal thyroid function regulates reelin and downstream signaling cascade affecting neocortical neuronal migration. Cerebral cortex. Jan;21:11-21.
Royland JE, Parker JS, Gilbert ME. (2008). A genomic analysis of subclinical hypothyroidism in hippocampus and neocortex of the developing rat brain. J Neuroendocrinol 20:1319–1338.
Shafiee SM, Vafaei AA, Rashidy-Pour A. (2016). Effects of maternal hypothyroidism during pregnancy on learning, memory and hippocampal BDNF in rat pups: Beneficial effects of exercise. Neuroscience. Aug 4;329:151-61.
Sinha RA, Pathak A, Kumar A, Tiwari M, Shrivastava A, Godbole MM. (2009). Enhanced neuronal loss under perinatal hypothyroidism involves impaired neurotrophic signaling and increased proteolysis of p75(NTR). Mol Cell Neurosci 40:354–364.
Sui L, Li BM. (2010). Effects of perinatal hypothyroidism on regulation of reelin and brain-derived neurotrophic factor gene expression in rat hippocampus: role of DNA methylation and histone acetylation. Steroids 75:988–997.
Westerholz S, deLima AD, Voigt T. (2010). Regulation of early spontaneous network activity and GABAergic neurons development by thyroid hormone. Neurosci 168:573–589.
Williams G.R. (2008). Neurodevelopmental and Neurophysiological Actions of Thyroid Hormone. Journal of Neuroendocrinology , 20, 784–794.
Zoeller RT, Rovet J. (2004). Timing of thyroid hormone action in the developing brain: clinical observations and experimental findings. J Neuroendocrinol 16:809–818.